N-nitroso-tris-chloroethylurea (part 3 of 4)
Mus musculus, Comparative Toxicogenomics Database, MeSH C572573

- [N-nitroso-tris-chloroethylurea co-treated with Pioglitazone] results in decreased expression of LYZ1 mRNA (PMID 27935865)
- [N-nitroso-tris-chloroethylurea co-treated with Pioglitazone] results in decreased expression of MAGIX mRNA (PMID 27935865)
- [N-nitroso-tris-chloroethylurea co-treated with XL147] results in decreased expression of MAMSTR mRNA (PMID 27935865)
- XL147 inhibits the reaction [N-nitroso-tris-chloroethylurea results in increased expression of MAP1LC3A mRNA] (PMID 29891994)
- [N-nitroso-tris-chloroethylurea co-treated with Pioglitazone] results in decreased expression of MB mRNA (PMID 27935865)
- [N-nitroso-tris-chloroethylurea co-treated with Pioglitazone] results in decreased expression of MCIDAS mRNA (PMID 27935865)
- [N-nitroso-tris-chloroethylurea co-treated with XL147] results in decreased expression of MCIDAS mRNA (PMID 27935865)
- [N-nitroso-tris-chloroethylurea co-treated with Pioglitazone] results in decreased expression of MEF2C mRNA (PMID 27935865)
- [N-nitroso-tris-chloroethylurea co-treated with Pioglitazone] results in decreased expression of METTL21E mRNA (PMID 27935865)
- [N-nitroso-tris-chloroethylurea co-treated with Pioglitazone] results in decreased expression of MFAP4 mRNA (PMID 27935865)
- [N-nitroso-tris-chloroethylurea co-treated with XL147] results in decreased expression of MFAP4 mRNA (PMID 27935865)
- [N-nitroso-tris-chloroethylurea co-treated with Pioglitazone] results in increased expression of MGAM mRNA (PMID 27935865)
- [N-nitroso-tris-chloroethylurea co-treated with XL147] results in increased expression of MGAM mRNA (PMID 27935865)
- [N-nitroso-tris-chloroethylurea co-treated with XL147] results in increased expression of MIRT2 mRNA (PMID 27935865)
- [N-nitroso-tris-chloroethylurea co-treated with Pioglitazone] results in decreased expression of MLIP mRNA (PMID 27935865)
- [N-nitroso-tris-chloroethylurea co-treated with Pioglitazone] results in decreased expression of MME mRNA (PMID 27935865)
- [N-nitroso-tris-chloroethylurea co-treated with XL147] results in decreased expression of MME mRNA (PMID 27935865)
- [N-nitroso-tris-chloroethylurea co-treated with XL147] results in increased expression of MMP10 mRNA (PMID 27935865)
- [N-nitroso-tris-chloroethylurea co-treated with Pioglitazone] results in increased expression of MMP12 mRNA (PMID 27935865)
- [N-nitroso-tris-chloroethylurea co-treated with Pioglitazone] results in increased expression of MMP7 mRNA (PMID 27935865)
- [N-nitroso-tris-chloroethylurea co-treated with Pioglitazone] results in increased expression of MMP8 mRNA (PMID 27935865)
- [N-nitroso-tris-chloroethylurea co-treated with XL147] results in increased expression of MMP8 mRNA (PMID 27935865)
- [N-nitroso-tris-chloroethylurea co-treated with XL147] results in increased expression of MRGPRA2B mRNA (PMID 27935865)
- [N-nitroso-tris-chloroethylurea co-treated with Pioglitazone] results in decreased expression of MSTN mRNA (PMID 27935865)
- [N-nitroso-tris-chloroethylurea co-treated with XL147] results in decreased expression of MSTN mRNA (PMID 27935865)
- [N-nitroso-tris-chloroethylurea co-treated with XL147] results in increased expression of MSX3 mRNA (PMID 27935865)
- [N-nitroso-tris-chloroethylurea co-treated with Pioglitazone] results in decreased expression of MUC5B mRNA (PMID 27935865)
- [N-nitroso-tris-chloroethylurea co-treated with Pioglitazone] results in increased expression of MUCL3 mRNA (PMID 27935865)
- [N-nitroso-tris-chloroethylurea co-treated with XL147] results in decreased expression of MUSK mRNA (PMID 27935865)
- [N-nitroso-tris-chloroethylurea co-treated with XL147] results in decreased expression of MYADML2 mRNA (PMID 27935865)
- [N-nitroso-tris-chloroethylurea co-treated with Pioglitazone] results in decreased expression of MYBPC1 mRNA (PMID 27935865)
- [N-nitroso-tris-chloroethylurea co-treated with Pioglitazone] results in decreased expression of MYF6 mRNA (PMID 27935865)
- [N-nitroso-tris-chloroethylurea co-treated with Pioglitazone] results in decreased expression of MYH1 mRNA (PMID 27935865)
- [N-nitroso-tris-chloroethylurea co-treated with Pioglitazone] results in decreased expression of MYH11 mRNA (PMID 27935865)
- [N-nitroso-tris-chloroethylurea co-treated with Pioglitazone] results in decreased expression of MYH13 mRNA (PMID 27935865)
- [N-nitroso-tris-chloroethylurea co-treated with XL147] results in decreased expression of MYH13 mRNA (PMID 27935865)
- [N-nitroso-tris-chloroethylurea co-treated with Pioglitazone] results in decreased expression of MYH2 mRNA (PMID 27935865)
- [N-nitroso-tris-chloroethylurea co-treated with Pioglitazone] results in decreased expression of MYH4 mRNA (PMID 27935865)
- [N-nitroso-tris-chloroethylurea co-treated with Pioglitazone] results in decreased expression of MYL1 mRNA (PMID 27935865)
- [N-nitroso-tris-chloroethylurea co-treated with Pioglitazone] results in decreased expression of MYL9 mRNA (PMID 27935865)
- [N-nitroso-tris-chloroethylurea co-treated with Pioglitazone] results in decreased expression of MYLK mRNA (PMID 27935865)
- [N-nitroso-tris-chloroethylurea co-treated with Pioglitazone] results in decreased expression of MYLPF mRNA (PMID 27935865)
- [N-nitroso-tris-chloroethylurea co-treated with Pioglitazone] results in decreased expression of MYO18B mRNA (PMID 27935865)
- [N-nitroso-tris-chloroethylurea co-treated with XL147] results in decreased expression of MYOC mRNA (PMID 27935865)
- [N-nitroso-tris-chloroethylurea co-treated with XL147] results in decreased expression of MYOCD mRNA (PMID 27935865)
- [N-nitroso-tris-chloroethylurea co-treated with XL147] results in decreased expression of MYOG mRNA (PMID 27935865)
- [N-nitroso-tris-chloroethylurea co-treated with Pioglitazone] results in decreased expression of MYOM1 mRNA (PMID 27935865)
- [N-nitroso-tris-chloroethylurea co-treated with Pioglitazone] results in decreased expression of MYOM2 mRNA (PMID 27935865)
- [N-nitroso-tris-chloroethylurea co-treated with Pioglitazone] results in decreased expression of MYOM3 mRNA (PMID 27935865)
- [N-nitroso-tris-chloroethylurea co-treated with Pioglitazone] results in decreased expression of MYOT mRNA (PMID 27935865)
- [N-nitroso-tris-chloroethylurea co-treated with Pioglitazone] results in decreased expression of MYOZ1 mRNA (PMID 27935865)
- [N-nitroso-tris-chloroethylurea co-treated with Pioglitazone] results in decreased expression of MYOZ3 mRNA (PMID 27935865)
- [N-nitroso-tris-chloroethylurea co-treated with XL147] results in decreased expression of MYOZ3 mRNA (PMID 27935865)
- [N-nitroso-tris-chloroethylurea co-treated with Pioglitazone] results in decreased expression of MYPN mRNA (PMID 27935865)
- [N-nitroso-tris-chloroethylurea co-treated with Pioglitazone] results in decreased expression of MZB1 mRNA (PMID 27935865)
- [N-nitroso-tris-chloroethylurea co-treated with Pioglitazone] results in decreased expression of NAALAD2 mRNA (PMID 27935865)
- [N-nitroso-tris-chloroethylurea co-treated with XL147] results in decreased expression of NAGS mRNA (PMID 27935865)
- [N-nitroso-tris-chloroethylurea co-treated with Pioglitazone] results in decreased expression of NEB mRNA (PMID 27935865)
- [N-nitroso-tris-chloroethylurea co-treated with Pioglitazone] results in decreased expression of NEGR1 mRNA (PMID 27935865)
- [N-nitroso-tris-chloroethylurea co-treated with XL147] results in decreased expression of NELL2 mRNA (PMID 27935865)
- [N-nitroso-tris-chloroethylurea co-treated with Pioglitazone] results in decreased expression of NEXN mRNA (PMID 27935865)
- [N-nitroso-tris-chloroethylurea co-treated with XL147] results in increased expression of NFE2 mRNA (PMID 27935865)
- NFKBIA gene mutant form results in decreased susceptibility to N-nitroso-tris-chloroethylurea (PMID 29891994)
- [N-nitroso-tris-chloroethylurea co-treated with Pioglitazone] results in increased expression of NGP mRNA (PMID 27935865)
- [N-nitroso-tris-chloroethylurea co-treated with XL147] results in increased expression of NGP mRNA (PMID 27935865)
- [N-nitroso-tris-chloroethylurea co-treated with Pioglitazone] results in decreased expression of NKAIN3 mRNA (PMID 27935865)
- [N-nitroso-tris-chloroethylurea co-treated with XL147] results in increased expression of NKX2-9 mRNA (PMID 27935865)
- [N-nitroso-tris-chloroethylurea co-treated with Pioglitazone] results in decreased expression of NKX3-1 mRNA (PMID 27935865)
- [N-nitroso-tris-chloroethylurea co-treated with XL147] results in decreased expression of NKX3-1 mRNA (PMID 27935865)
- [N-nitroso-tris-chloroethylurea co-treated with XL147] results in increased expression of NLRP12 mRNA (PMID 27935865)
- [N-nitroso-tris-chloroethylurea co-treated with XL147] results in increased expression of NLRP3 mRNA (PMID 27935865)
- [N-nitroso-tris-chloroethylurea co-treated with Pioglitazone] results in increased expression of NPY mRNA (PMID 27935865)
- [N-nitroso-tris-chloroethylurea co-treated with XL147] results in increased expression of NPY mRNA (PMID 27935865)
- [N-nitroso-tris-chloroethylurea co-treated with Pioglitazone] results in decreased expression of NPY1R mRNA (PMID 27935865)
- [N-nitroso-tris-chloroethylurea co-treated with Pioglitazone] results in decreased expression of NRAP mRNA (PMID 27935865)
- [N-nitroso-tris-chloroethylurea co-treated with Pioglitazone] results in decreased expression of NSG2 mRNA (PMID 27935865)
- XL147 inhibits the reaction [N-nitroso-tris-chloroethylurea results in increased expression of NTF3 mRNA] (PMID 29891994)
- [N-nitroso-tris-chloroethylurea co-treated with Pioglitazone] results in decreased expression of OBSCN mRNA (PMID 27935865)
- [N-nitroso-tris-chloroethylurea co-treated with Pioglitazone] results in decreased expression of OLFML1 mRNA (PMID 27935865)
- [N-nitroso-tris-chloroethylurea co-treated with XL147] results in decreased expression of OLFML1 mRNA (PMID 27935865)
- [N-nitroso-tris-chloroethylurea co-treated with Pioglitazone] results in decreased expression of OPCML mRNA (PMID 27935865)
- [N-nitroso-tris-chloroethylurea co-treated with XL147] results in decreased expression of OPCML mRNA (PMID 27935865)
- [N-nitroso-tris-chloroethylurea co-treated with Pioglitazone] results in decreased expression of OPTC mRNA (PMID 27935865)
- [N-nitroso-tris-chloroethylurea co-treated with XL147] results in increased expression of OTOP2 mRNA (PMID 27935865)
- XL147 inhibits the reaction [N-nitroso-tris-chloroethylurea results in increased expression of P2RX4 mRNA] (PMID 29891994)
- [N-nitroso-tris-chloroethylurea co-treated with Pioglitazone] results in decreased expression of PAX1 mRNA (PMID 27935865)
- [N-nitroso-tris-chloroethylurea co-treated with XL147] results in decreased expression of PAX1 mRNA (PMID 27935865)
- [N-nitroso-tris-chloroethylurea co-treated with XL147] results in decreased expression of PAX7 mRNA (PMID 27935865)
- [N-nitroso-tris-chloroethylurea co-treated with Pioglitazone] results in decreased expression of PCDH18 mRNA (PMID 27935865)
- [N-nitroso-tris-chloroethylurea co-treated with Pioglitazone] results in decreased expression of PCK1 mRNA (PMID 27935865)
- [N-nitroso-tris-chloroethylurea co-treated with XL147] results in decreased expression of PCK1 mRNA (PMID 27935865)
- XL147 inhibits the reaction [N-nitroso-tris-chloroethylurea results in increased expression of PCK2 mRNA] (PMID 29891994)
- [N-nitroso-tris-chloroethylurea co-treated with Pioglitazone] results in decreased expression of PCLO mRNA (PMID 27935865)
- [N-nitroso-tris-chloroethylurea co-treated with XL147] results in decreased expression of PDE3A mRNA (PMID 27935865)
- [N-nitroso-tris-chloroethylurea co-treated with Pioglitazone] results in decreased expression of PDE6C mRNA (PMID 27935865)
- [N-nitroso-tris-chloroethylurea co-treated with Pioglitazone] results in decreased expression of PDGFRA mRNA (PMID 27935865)
- [N-nitroso-tris-chloroethylurea co-treated with Pioglitazone] results in decreased expression of PERM1 mRNA (PMID 27935865)
- [N-nitroso-tris-chloroethylurea co-treated with XL147] results in decreased expression of PERM1 mRNA (PMID 27935865)
- [N-nitroso-tris-chloroethylurea co-treated with Pioglitazone] results in decreased expression of PGAM2 mRNA (PMID 27935865)
- [N-nitroso-tris-chloroethylurea co-treated with Pioglitazone] results in decreased expression of PGM5 mRNA (PMID 27935865)
- [N-nitroso-tris-chloroethylurea co-treated with XL147] results in decreased expression of PGM5 mRNA (PMID 27935865)
- [N-nitroso-tris-chloroethylurea co-treated with XL147] results in decreased expression of PGR mRNA (PMID 27935865)
- [N-nitroso-tris-chloroethylurea co-treated with Pioglitazone] results in decreased expression of PHACTR1 mRNA (PMID 27935865)
- [N-nitroso-tris-chloroethylurea co-treated with Pioglitazone] results in decreased expression of PHETA2 mRNA (PMID 27935865)
- [N-nitroso-tris-chloroethylurea co-treated with Pioglitazone] results in decreased expression of PHEX mRNA (PMID 27935865)
- [N-nitroso-tris-chloroethylurea co-treated with XL147] results in decreased expression of PHEX mRNA (PMID 27935865)
- [N-nitroso-tris-chloroethylurea co-treated with Pioglitazone] results in increased expression of PHGR1 mRNA (PMID 27935865)
- [N-nitroso-tris-chloroethylurea co-treated with Pioglitazone] results in decreased expression of PIEZO2 mRNA (PMID 27935865)
- [N-nitroso-tris-chloroethylurea co-treated with XL147] results in decreased expression of PITX2 mRNA (PMID 27935865)
- [N-nitroso-tris-chloroethylurea co-treated with XL147] results in decreased expression of PKHD1L1 mRNA (PMID 27935865)
- XL147 inhibits the reaction [N-nitroso-tris-chloroethylurea results in increased expression of PKN1 mRNA] (PMID 29891994)
- [N-nitroso-tris-chloroethylurea co-treated with Pioglitazone] results in decreased expression of PKNOX2 mRNA (PMID 27935865)
- [N-nitroso-tris-chloroethylurea co-treated with Pioglitazone] results in decreased expression of PLAAT1 mRNA (PMID 27935865)
- XL147 inhibits the reaction [N-nitroso-tris-chloroethylurea results in increased expression of PLCB4 mRNA] (PMID 29891994)
- [N-nitroso-tris-chloroethylurea co-treated with Pioglitazone] results in decreased expression of PLIN1 mRNA (PMID 27935865)
- [N-nitroso-tris-chloroethylurea co-treated with XL147] results in decreased expression of PLIN1 mRNA (PMID 27935865)
- [N-nitroso-tris-chloroethylurea co-treated with Pioglitazone] results in decreased expression of PLIN4 mRNA (PMID 27935865)
- [N-nitroso-tris-chloroethylurea co-treated with Pioglitazone] results in decreased expression of PLN mRNA (PMID 27935865)
- [N-nitroso-tris-chloroethylurea co-treated with Pioglitazone] results in decreased expression of PNMA8B mRNA (PMID 27935865)
- XL147 inhibits the reaction [N-nitroso-tris-chloroethylurea results in increased expression of POLR1H mRNA] (PMID 29891994)
- [N-nitroso-tris-chloroethylurea co-treated with Pioglitazone] results in increased expression of PPBP mRNA (PMID 27935865)
- [N-nitroso-tris-chloroethylurea co-treated with XL147] results in increased expression of PPBP mRNA (PMID 27935865)
- [N-nitroso-tris-chloroethylurea co-treated with Pioglitazone] results in decreased expression of PPP1R3A mRNA (PMID 27935865)
- [N-nitroso-tris-chloroethylurea co-treated with Pioglitazone] results in decreased expression of PPP1R3C mRNA (PMID 27935865)
- [N-nitroso-tris-chloroethylurea co-treated with XL147] results in increased expression of PRAP1 mRNA (PMID 27935865)
- [N-nitroso-tris-chloroethylurea co-treated with XL147] results in decreased expression of PRDM6 mRNA (PMID 27935865)
- [N-nitroso-tris-chloroethylurea co-treated with Pioglitazone] results in decreased expression of PRKCQ mRNA (PMID 27935865)
- [N-nitroso-tris-chloroethylurea co-treated with Pioglitazone] results in decreased expression of PRKG1 mRNA (PMID 27935865)
- [N-nitroso-tris-chloroethylurea co-treated with Pioglitazone] results in increased expression of PROK2 mRNA (PMID 27935865)
- [N-nitroso-tris-chloroethylurea co-treated with XL147] results in increased expression of PROK2 mRNA (PMID 27935865)
- [N-nitroso-tris-chloroethylurea co-treated with Pioglitazone] results in decreased expression of PRR32 mRNA (PMID 27935865)
- [N-nitroso-tris-chloroethylurea co-treated with XL147] results in decreased expression of PRR32 mRNA (PMID 27935865)
- [N-nitroso-tris-chloroethylurea co-treated with Pioglitazone] results in decreased expression of PRR33 mRNA (PMID 27935865)
- [N-nitroso-tris-chloroethylurea co-treated with Pioglitazone] results in decreased expression of PRSS2 mRNA (PMID 27935865)
- [N-nitroso-tris-chloroethylurea co-treated with XL147] results in decreased expression of PRSS2 mRNA (PMID 27935865)
- [N-nitroso-tris-chloroethylurea co-treated with Pioglitazone] results in decreased expression of PSG20 mRNA (PMID 27935865)
- [N-nitroso-tris-chloroethylurea co-treated with Pioglitazone] results in increased expression of PSORS1C2 mRNA (PMID 27935865)
- [N-nitroso-tris-chloroethylurea co-treated with XL147] results in increased expression of PSORS1C2 mRNA (PMID 27935865)
- [N-nitroso-tris-chloroethylurea co-treated with XL147] results in decreased expression of PTGDR mRNA (PMID 27935865)
- [N-nitroso-tris-chloroethylurea co-treated with Pioglitazone] results in decreased expression of PTGFR mRNA (PMID 27935865)
- [N-nitroso-tris-chloroethylurea co-treated with XL147] results in decreased expression of PTGFR mRNA (PMID 27935865)
- [N-nitroso-tris-chloroethylurea co-treated with Pioglitazone] results in decreased expression of PVALB mRNA (PMID 27935865)
- XL147 inhibits the reaction [N-nitroso-tris-chloroethylurea results in increased expression of PWWP2B mRNA] (PMID 29891994)
- [N-nitroso-tris-chloroethylurea co-treated with Pioglitazone] results in decreased expression of PXMP2 mRNA (PMID 27935865)
- XL147 inhibits the reaction [N-nitroso-tris-chloroethylurea results in increased expression of PXMP2 mRNA] (PMID 29891994)
- [N-nitroso-tris-chloroethylurea co-treated with XL147] results in decreased expression of PYCR1 mRNA (PMID 27935865)
- XL147 inhibits the reaction [N-nitroso-tris-chloroethylurea results in increased expression of PYCR1 mRNA] (PMID 29891994)
- [N-nitroso-tris-chloroethylurea co-treated with Pioglitazone] results in decreased expression of PYGM mRNA (PMID 27935865)
- XL147 inhibits the reaction [N-nitroso-tris-chloroethylurea results in increased expression of RAB17 mRNA] (PMID 29891994)
- XL147 inhibits the reaction [N-nitroso-tris-chloroethylurea results in increased expression of RAB2B mRNA] (PMID 29891994)
- [N-nitroso-tris-chloroethylurea co-treated with Pioglitazone] results in decreased expression of RALYL mRNA (PMID 27935865)
- XL147 inhibits the reaction [N-nitroso-tris-chloroethylurea results in increased expression of RAP1GAP mRNA] (PMID 29891994)
- [N-nitroso-tris-chloroethylurea co-treated with Pioglitazone] results in decreased expression of RASD2 mRNA (PMID 27935865)
- [N-nitroso-tris-chloroethylurea co-treated with XL147] results in decreased expression of RASD2 mRNA (PMID 27935865)
- [N-nitroso-tris-chloroethylurea co-treated with Pioglitazone] results in decreased expression of RASL12 mRNA (PMID 27935865)
- [N-nitroso-tris-chloroethylurea co-treated with Pioglitazone] results in decreased expression of RCAN2 mRNA (PMID 27935865)
- [N-nitroso-tris-chloroethylurea co-treated with XL147] results in decreased expression of RCAN2 mRNA (PMID 27935865)
- XL147 inhibits the reaction [N-nitroso-tris-chloroethylurea results in increased expression of RDM1 mRNA] (PMID 29891994)
- [N-nitroso-tris-chloroethylurea co-treated with Pioglitazone] results in decreased expression of RETN mRNA (PMID 27935865)
- [N-nitroso-tris-chloroethylurea co-treated with XL147] results in decreased expression of RETN mRNA (PMID 27935865)
- [N-nitroso-tris-chloroethylurea co-treated with Pioglitazone] results in decreased expression of RETNLA mRNA (PMID 27935865)
- [N-nitroso-tris-chloroethylurea co-treated with XL147] results in decreased expression of RETNLA mRNA (PMID 27935865)
- [N-nitroso-tris-chloroethylurea co-treated with Pioglitazone] results in increased expression of RETNLG mRNA (PMID 27935865)
- [N-nitroso-tris-chloroethylurea co-treated with XL147] results in increased expression of RETNLG mRNA (PMID 27935865)
- [N-nitroso-tris-chloroethylurea co-treated with Pioglitazone] results in decreased expression of RGS13 mRNA (PMID 27935865)
- [N-nitroso-tris-chloroethylurea co-treated with Pioglitazone] results in decreased expression of RGS5 mRNA (PMID 27935865)
- [N-nitroso-tris-chloroethylurea co-treated with Pioglitazone] results in decreased expression of RGS7BP mRNA (PMID 27935865)
- [N-nitroso-tris-chloroethylurea co-treated with XL147] results in decreased expression of RIPPLY1 mRNA (PMID 27935865)
- [N-nitroso-tris-chloroethylurea co-treated with Pioglitazone] results in increased expression of RNASE2B mRNA (PMID 27935865)
- [N-nitroso-tris-chloroethylurea co-treated with XL147] results in increased expression of RNASE2B mRNA (PMID 27935865)
- [N-nitroso-tris-chloroethylurea co-treated with Pioglitazone] results in decreased expression of RNASE6 mRNA (PMID 27935865)
- [N-nitroso-tris-chloroethylurea co-treated with Pioglitazone] results in increased expression of ROBO3 mRNA (PMID 27935865)
- [N-nitroso-tris-chloroethylurea co-treated with XL147] results in decreased expression of ROBO4 mRNA (PMID 27935865)
- [N-nitroso-tris-chloroethylurea co-treated with Pioglitazone] results in decreased expression of RPL3L mRNA (PMID 27935865)
- [N-nitroso-tris-chloroethylurea co-treated with Pioglitazone] results in decreased expression of RPTOROS mRNA (PMID 27935865)
- XL147 inhibits the reaction [N-nitroso-tris-chloroethylurea results in increased expression of RRAS mRNA] (PMID 29891994)
- [N-nitroso-tris-chloroethylurea co-treated with Pioglitazone] results in decreased expression of RSPO1 mRNA (PMID 27935865)
- [N-nitroso-tris-chloroethylurea co-treated with Pioglitazone] results in decreased expression of RTL3 mRNA (PMID 27935865)
- [N-nitroso-tris-chloroethylurea co-treated with XL147] results in decreased expression of RTL3 mRNA (PMID 27935865)
- XL147 inhibits the reaction [N-nitroso-tris-chloroethylurea results in increased expression of RTL8A mRNA] (PMID 29891994)
- [N-nitroso-tris-chloroethylurea co-treated with Pioglitazone] results in decreased expression of RTN2 mRNA (PMID 27935865)
- [N-nitroso-tris-chloroethylurea co-treated with Pioglitazone] results in decreased expression of RUNX1T1 mRNA (PMID 27935865)
- [N-nitroso-tris-chloroethylurea co-treated with XL147] results in decreased expression of RUNX1T1 mRNA (PMID 27935865)
- [N-nitroso-tris-chloroethylurea co-treated with Pioglitazone] results in decreased expression of RYR1 mRNA (PMID 27935865)
- [N-nitroso-tris-chloroethylurea co-treated with XL147] results in increased expression of S100A8 mRNA (PMID 27935865)
- [N-nitroso-tris-chloroethylurea co-treated with Pioglitazone] results in increased expression of S100A9 mRNA (PMID 27935865)
- [N-nitroso-tris-chloroethylurea co-treated with XL147] results in increased expression of S100A9 mRNA (PMID 27935865)
- [N-nitroso-tris-chloroethylurea co-treated with Pioglitazone] results in increased expression of SAA3 mRNA (PMID 27935865)
- [N-nitroso-tris-chloroethylurea co-treated with XL147] results in increased expression of SAA3 mRNA (PMID 27935865)
- [N-nitroso-tris-chloroethylurea co-treated with XL147] results in increased expression of SAMSN1 mRNA (PMID 27935865)
- [N-nitroso-tris-chloroethylurea co-treated with Pioglitazone] results in decreased expression of SBK2 mRNA (PMID 27935865)
- [N-nitroso-tris-chloroethylurea co-treated with XL147] results in decreased expression of SBK2 mRNA (PMID 27935865)
- [N-nitroso-tris-chloroethylurea co-treated with Pioglitazone] results in decreased expression of SBK3 mRNA (PMID 27935865)
- [N-nitroso-tris-chloroethylurea co-treated with Pioglitazone] results in decreased expression of SBSPON mRNA (PMID 27935865)
- [N-nitroso-tris-chloroethylurea co-treated with XL147] results in decreased expression of SCG3 mRNA (PMID 27935865)
- [N-nitroso-tris-chloroethylurea co-treated with Pioglitazone] results in decreased expression of SCGB1B3 mRNA (PMID 27935865)
- [N-nitroso-tris-chloroethylurea co-treated with XL147] results in decreased expression of SCGB2B12 mRNA (PMID 27935865)
- [N-nitroso-tris-chloroethylurea co-treated with XL147] results in decreased expression of SCGB2B19 mRNA (PMID 27935865)
- [N-nitroso-tris-chloroethylurea co-treated with Pioglitazone] results in decreased expression of SCGB2B20 mRNA (PMID 27935865)
- [N-nitroso-tris-chloroethylurea co-treated with XL147] results in decreased expression of SCGB2B20 mRNA (PMID 27935865)
- [N-nitroso-tris-chloroethylurea co-treated with Pioglitazone] results in decreased expression of SCGB2B7 mRNA (PMID 27935865)
- [N-nitroso-tris-chloroethylurea co-treated with XL147] results in decreased expression of SCGB2B7 mRNA (PMID 27935865)
- [N-nitroso-tris-chloroethylurea co-treated with Pioglitazone] results in decreased expression of SCGB3A2 mRNA (PMID 27935865)
- [N-nitroso-tris-chloroethylurea co-treated with Pioglitazone] results in decreased expression of SCN2A mRNA (PMID 27935865)
- [N-nitroso-tris-chloroethylurea co-treated with Pioglitazone] results in decreased expression of SCN4A mRNA (PMID 27935865)
- [N-nitroso-tris-chloroethylurea co-treated with Pioglitazone] results in decreased expression of SCN4B mRNA (PMID 27935865)
- [N-nitroso-tris-chloroethylurea co-treated with Pioglitazone] results in decreased expression of SCN7A mRNA (PMID 27935865)
- [N-nitroso-tris-chloroethylurea co-treated with Pioglitazone] results in decreased expression of SCUBE1 mRNA (PMID 27935865)
- [N-nitroso-tris-chloroethylurea co-treated with Pioglitazone] results in decreased expression of SEC31B mRNA (PMID 27935865)
- [N-nitroso-tris-chloroethylurea co-treated with Pioglitazone] results in increased expression of SELE mRNA (PMID 27935865)
- [N-nitroso-tris-chloroethylurea co-treated with XL147] results in increased expression of SELL mRNA (PMID 27935865)
- [N-nitroso-tris-chloroethylurea co-treated with Pioglitazone] results in increased expression of SELP mRNA (PMID 27935865)
- [N-nitroso-tris-chloroethylurea co-treated with XL147] results in increased expression of SELP mRNA (PMID 27935865)
- [N-nitroso-tris-chloroethylurea co-treated with Pioglitazone] results in increased expression of SERPINB3C mRNA (PMID 27935865)
- [N-nitroso-tris-chloroethylurea co-treated with XL147] results in increased expression of SERPINB3C mRNA (PMID 27935865)
- [N-nitroso-tris-chloroethylurea co-treated with Pioglitazone] results in increased expression of SERPINB9B mRNA (PMID 27935865)
- [N-nitroso-tris-chloroethylurea co-treated with Pioglitazone] results in increased expression of SERPINB9F mRNA (PMID 27935865)
- XL147 inhibits the reaction [N-nitroso-tris-chloroethylurea results in increased expression of SFRP1 mRNA] (PMID 29891994)
- [N-nitroso-tris-chloroethylurea co-treated with Pioglitazone] results in decreased expression of SFRP2 mRNA (PMID 27935865)
- [N-nitroso-tris-chloroethylurea co-treated with Pioglitazone] results in decreased expression of SFRP4 mRNA (PMID 27935865)
